CRISPR-associated protein Csd2
KEGG ortholog K19118
Symbol: csd2, cas7

[Functional classification]
  KEGG Orthology (KO) > Brite Hierarchies > Protein families: signaling and cellular processes > Prokaryotic defense system
  Prokaryotic defense system > CRISPR-Cas system > Type I CRISPR-Cas system > Subtype I-C factors

[Cross-references]
  COG: COG3649

[References]
  Punetha A et al. Active site plasticity enables metal-dependent tuning of Cas5d nuclease activity in CRISPR-Cas type I-C system. Nucleic Acids Res 42:3846-56 (2014) doi:10.1093/nar/gkt1335
